Transcriptional regulatory protein BaeR (baeR, UniProt P69228)

Organism: Escherichia coli K-12

Function:
Member of the two-component regulatory system BaeS/BaeR which responds to envelope stress (PubMed:12354228). Activates expression of periplasmic chaperone spy in response to spheroplast formation, indole and P pili protein PapG overexpression (PubMed:12354228). Activates the mdtABCD (PubMed:12107133, PubMed:12107134) and probably the CRISPR-Cas casABCDE-ygbT-ygbF operon (PubMed:21255106).

Reactions it takes part in:
Transcriptional regulatory protein BaeR => Activated transcriptional regulatory protein BaeR